Caption: Precursors are imported into the IMS via the TOM complex, where they then follow one of two routes. (A) The stop-transfer pathway of TIM23 (translocase of the inner membrane 23) embeds proteins in the IM before they are cleaved and subsequently released into the IMS (1). Mia40 of the MIA pathway traps proteins in the IMS by introducing disulfide bonds which induce folding (2). (B) Unfolded substrate proteins enter the IMS and are folded by Mia40, which causes Mia40 to become reduced (1). Mia40 is then reoxidized by the homodimer Erv1, containing FAD as a cofactor (2). Reduced Erv1 is then reoxidized through the movement of electrons to the final electron acceptor cytochrome C (CytC) (3).
Paper: Protein trafficking in the mitochondrial intermembrane space: mechanisms and links to human disease. Lisa MacPherson, et al. Biochem J. 2017 Aug 1;474(15):2533-2545. PMC5509380, F4
Pathway figure: IMS protein import pathway
